Organism: Homo sapiens

Subunits
Transcription factor E2F5 (E2F5, UniProt Q15329). Transcriptional activator that binds to E2F sites, these sites are present in the promoter of many genes whose products are involved in cell proliferation. May mediate growth factor-initiated signal transduction. It is likely involved in the early responses of resting cells to growth factor stimulation. Specifically required for multiciliate cell differentiation: together with MCIDAS and E2F5, binds and activate genes required for centriole biogenesis.
Retinoblastoma-like protein 2 (RBL2, UniProt Q08999). Key regulator of entry into cell division. Directly involved in heterochromatin formation by maintaining overall chromatin structure and, in particular, that of constitutive heterochromatin by stabilizing histone methylation. Recruits and targets histone methyltransferases SUV420H1 and SUV420H2, leading to epigenetic transcriptional repression. Controls histone H4 'Lys-20' trimethylation. Probably acts as a transcription repressor by recruiting chromatin-modifying enzymes to promoters. Potent inhibitor of E2F-mediated trans-activation, associates preferentially with E2F5. Binds to cyclins A and E. Binds to and may be involved in the transforming capacity of the adenovirus E1A protein. May act as a tumor suppressor.
Transcription factor Dp-1 (TFDP1, UniProt Q14186). Can stimulate E2F-dependent transcription. Binds DNA cooperatively with E2F family members through the E2 recognition site, 5'-TTTC[CG]CGC-3', found in the promoter region of a number of genes whose products are involved in cell cycle regulation or in DNA replication. The E2F1:DP complex appears to mediate both cell proliferation and apoptosis. Blocks adipocyte differentiation by repressing CEBPA binding to its target gene promoters (PubMed:20176812).

Enzyme or complex: E2F5-RB2-DP1 complex